Ligand: IFNL3
Organism: Homo sapiens
Protein name: Interferon lambda-3

Receptors in cell-cell communication lists:
- IL10RB (Interleukin-10 receptor subunit beta): listed by CellCall (via LIANA), CellTalkDB, Cellinker (via LIANA), ConnectomeDB2025, Guide to Pharmacology (via LIANA), LRdb, NicheNet v1, NicheNet v2, OmniPath ligrecextra, Qiao 2014, Ramilowski 2015, connectomeDB2020, iTALK; secreted ligand; literature supported; stimulation; PMID 12974481, 12469119, 28329704, 17208301, 23331499
- IFNLR1 (Interferon lambda receptor 1): listed by Baccin 2019 (via LIANA), CellCall (via LIANA), CellTalkDB, ConnectomeDB2025, Guide to Pharmacology (via LIANA), LRdb, NicheNet v1, NicheNet v2, OmniPath ligrecextra, Ramilowski 2015, connectomeDB2020, iTALK; secreted ligand; literature supported; stimulation; PMID 12974481, 28329704, 17208301, 12469119, 23331499
- IFNLR1+IL10RB: listed by CellPhoneDB (via LIANA), CellPhoneDB v5, Cellinker (via LIANA), ICELLNET (via LIANA), LIANA consensus, OmniPath ligrecextra; Signaling by Interferon; ligand-receptor; PMID 12469119
- IFNL3+IFNLR1+IL10RB: listed by CellPhoneDB (via LIANA), LIANA consensus, OmniPath ligrecextra
- IL10RB+IFNLR1: listed by CellPhoneDB v5, ICELLNET v2; Signaling by Interferon; ligand-receptor; Cytokine: type 2; PMID 9208871, 12469119